Ortholog: photosynthetic reaction center cytochrome c subunit
KEGG ortholog K13992
Symbol: pufC

Functional classification
* KEGG Orthology (KO) > Brite Hierarchies > Protein families: metabolism > Photosynthesis proteins
* Photosynthesis proteins > Anoxygenic photosystem > Purple bacteria - Photosystem II related [OT] > RC-LH1 complex
